Measured equilibrium constants and enthalpies of enzyme-catalysed reactions
L-alanine + 3-oxopropanoate = beta-alanine + pyruvate
  Hayaishi O.; Nishizuka Y.; Methods Enzymol.; 5 698 (1962). Method: spectrophotometry. Buffer: phosphate (0.5 mol dm-3).
  - K' 0.2, T 308.15 K, pH 8, rating C

Thermodynamics of the reactions of _-alanine-pyruvate transaminase (EC 2.6.1.18), NIST TECRDB.